Pathway: L-arginine degradation via AST pathway
Organism: Escherichia coli O45:K1 (strain S88 / ExPEC)

Class: Amino-acid degradation

Sub-pathway: L-glutamate and succinate from L-arginine
Step 1 of 5: Arginine N-succinyltransferase, gene astA (ECS88_1799), UniProt B7MAV8, EC 2.3.1.109
  succinyl-CoA + L-arginine = N(2)-succinyl-L-arginine + CoA + H(+) [RHEA:15185]
  Evidence for the pathway: by sequence model
Step 2 of 5: N-succinylarginine dihydrolase, gene astB (ECS88_1797), UniProt B7MAV6, EC 3.5.3.23
  N(2)-succinyl-L-arginine + 2 H2O + 2 H(+) = N(2)-succinyl-L-ornithine + 2 NH4(+) + CO2 [RHEA:19533]
  Function: Catalyzes the hydrolysis of N(2)-succinylarginine into N(2)-succinylornithine, ammonia and CO(2).
  Evidence for the pathway: by sequence model
Step 3 of 5: Succinylornithine transaminase, gene astC (ECS88_1800), UniProt B7MAV9, EC 2.6.1.81
  N(2)-succinyl-L-ornithine + 2-oxoglutarate = N-succinyl-L-glutamate 5-semialdehyde + L-glutamate [RHEA:16953]
  Cofactors: pyridoxal 5'-phosphate
  Function: Catalyzes the transamination of N(2)-succinylornithine and alpha-ketoglutarate into N(2)-succinylglutamate semialdehyde and glutamate. Can also act as an acetylornithine aminotransferase.
  Evidence for the pathway: by sequence model
Step 4 of 5: N-succinylglutamate 5-semialdehyde dehydrogenase, gene astD (ECS88_1798), UniProt B7MAV7, EC 1.2.1.71
  N-succinyl-L-glutamate 5-semialdehyde + NAD(+) + H2O = N-succinyl-L-glutamate + NADH + 2 H(+) [RHEA:10812]
  Function: Catalyzes the NAD-dependent reduction of succinylglutamate semialdehyde into succinylglutamate.
  Evidence for the pathway: by sequence model
Step 5 of 5: Succinylglutamate desuccinylase, gene astE (ECS88_1796), UniProt B7MAV5, EC 3.5.1.96
  N-succinyl-L-glutamate + H2O = L-glutamate + succinate [RHEA:15169]
  Cofactors: Zn(2+)
  Evidence for the pathway: by sequence model
